Cerebral organic acidurias, including diseases
Organism: Homo sapiens. WikiPathways WP4519.
Classified as: lysine degradation pathway; 2-hydroxyglutaric aciduria; organic acidemia; Canavan disease; glutaric aciduria type I pathway; disease pathway; D-2-hydroxyglutaric aciduria

This pathway shows disorders related to the accumulation of organic acids in body fluids, resulting in cerebral organic acidurias. Symptoms often include mental or motor retardation, difficulties while moving and epilepsy. For all but one disorder, current treatment options have been proven ineffective. Disorders resulting from an enzyme defect are highlighted in pink. This pathway was inspired by Chapter 8 of the book of Blau (ISBN 3642403360 (978-3642403361)).

How the pathway is wired (the order is not curated; it follows the arrows of the diagram):
1. Lysine leads to [Saccharopine pathway]
2. Lysine leads to [Pipecolic acid pathway]
3. [Saccharopine pathway] leads to 2-aminoadipic semialdehyde
4. 2-aminoadipic semialdehyde is converted to L-2-Aminoadipic acid (catalysed by Antiquitin (ALDH7A1); Reaction not part of Rhea [2022-11-04])
5. L-2-Aminoadipic acid is converted to 2-Oxoadipic acid (Rhea 12602)
6. 2-Oxoadipic acid is converted to glutaryl-coenzyme A (Rhea 30796)
7. glutaryl-coenzyme A is converted to Glutaric acid (Rhea 40576)
8. glutaryl-coenzyme A is converted to glutarylcarnitine (Reaction not part of Rhea [2022-11-04])
9. glutaryl-coenzyme A is converted to Glutaconyl coenzyme A (catalysed by Glutaryl-CoA dehydrogenase (GCDH); linked disease: Glutaric aciduria type I; Rhea 47421)
10. Glutaconyl coenzyme A is converted to Glutaconic acid
11. Glutaconyl coenzyme A is converted to 3-hydroxyglutaryl CoA (Reaction not part of Rhea [2022-11-04])
12. Glutaconyl coenzyme A is converted to Crotonyl CoA (catalysed by Glutaryl-CoA dehydrogenase (GCDH); linked disease: Glutaric aciduria type I; Rhea 23973; Rhea ID based on alternative name overal for crotonyl CoA)
13. 3-hydroxyglutaryl CoA is converted to 3-Hydroxyglutaric acid (Reaction not part of Rhea [2022-11-04])
14. Crotonyl CoA is converted to Acetyl coenzyme A (Reaction not part of Rhea [2022-11-04])
15. [Pipecolic acid pathway] leads to 2-aminoadipic semialdehyde
16. Hydroxylysine is converted to 2-aminoadipic semialdehyde (Reaction not part of Rhea [2022-11-04])
17. L-2-Hydroxyglutaric acid + FAD is converted to 2-Ketoglutaric acid + FADH2 (catalysed by L2HGDH; linked disease: L-2-hydrxoglutaric aciduria; Rhea 21253)
18. L-2-Hydroxyglutaric acid + NADH is converted to 2-Ketoglutaric acid + NAD+ (catalysed by L-malDH (MDH2); Rhea 21253)
19. 2-Ketoglutaric acid + NADPH is converted to D-2-Hydroxyglutaric acid + NADPH+ (catalysed by IDH2; linked disease: D-2-hydroxyglutaric aciduria type II; Rhea 49614)
20. 2-Ketoglutaric acid is converted to D-2-Hydroxyglutaric acid (catalysed by Hydroxyacid-oxoacid transhydrogenase (ADHFE1); Rhea 49614)
21. D-2-Hydroxyglutaric acid is converted to 2-Ketoglutaric acid (catalysed by D-2-hydroxyglutarate dehydrogenase (D2HGDH); linked disease: D-2-hydroxyglutaric aciduria type I; Rhea 38296)
22. [TCA cycle] leads to 2-Ketoglutaric acid
23. Tryptophan is converted to 2-Oxoadipic acid (Reaction not part of Rhea [2022-11-04])
24. Aspartate + Acetyl coenzyme A is converted to L-N-Acetylaspartate + Coenzyme A (Rhea 14166; PMID 19524112)
25. L-N-Acetylaspartate is converted to Aspartate + Acetyl coenzyme A (catalysed by Aminoacylase-2 (ACY1); linked disease: Canavan disease; Rhea 14167)

Also drawn, without a connecting line: H⁺

Members (8): ALDH7A1, IDH2, D2HGDH, L2HGDH, MDH2, ADHFE1, ACY1, GCDH

Compounds: Hydroxylysine (CHEBI:60175), Tryptophan (CHEBI:16828), Glutaric acid (CHEBI:17859), Glutaconyl coenzyme A (CHEBI:57353), 3-Hydroxyglutaric acid (CHEBI:39980), FAD (CHEBI:16238), NADPH (CHEBI:16474), Acetyl coenzyme A (CHEBI:15351), glutaryl-coenzyme A (CHEBI:15524), L-2-Aminoadipic acid (CHEBI:37024), FADH2 (CHEBI:17877), Glutaconic acid (CHEBI:24309), NADPH+ (HMDB0000221), L-2-Hydroxyglutaric acid (HMDB0000694), NADH (CHEBI:16908), 2-Oxoadipic acid (CHEBI:15753), L-N-Acetylaspartate (CHEBI:21547), H⁺ (CHEBI:15378), Aspartate (CHEBI:17053), Coenzyme A (CHEBI:15346), Lysine (CHEBI:25094), 2-Ketoglutaric acid (CHEBI:30915), Crotonyl CoA (CHEBI:57332), NAD+ (CHEBI:15846), D-2-Hydroxyglutaric acid (CHEBI:15801), 2-aminoadipic semialdehyde (CHEBI:61515), glutarylcarnitine (CHEBI:73040), 3-hydroxyglutaryl CoA (PubChem-compound 445127)

Linked pathways: TCA cycle; Saccharopine pathway; Pipecolic acid pathway
Notes on components:
- Glutaconyl coenzyme A: AKA trans-4-carboxybut-2-enoyl-CoA
- 2-Ketoglutaric acid: AKA 2-ketoglutarate, 2-oxoglutarate, 2-oxopentanedioic acid, α-ketoglutarate
- Crotonyl CoA: AKA (E)-but-2-enoyl-CoA
References:
- Hoffmann GF et al. (1995) Early signs and course of disease of glutaryl-CoA dehydrogenase deficiency. J Inherit Metab Dis. PMID 7564239
- Hedlund GL et al. (2006) Glutaric acidemia type 1. Am J Med Genet C Semin Med Genet. PMID 16602100
- Chalmers RA et al. (1980) D-2-hydroxyglutaric aciduria: case report and biochemical studies. J Inherit Metab Dis. PMID 6774165
- Kranendijk M et al. (2010) IDH2 mutations in patients with D-2-hydroxyglutaric aciduria. Science. PMID 20847235
- Arun P et al. (2009) Evidence for mitochondrial and cytoplasmic N-acetylaspartate synthesis in SH-SY5Y neuroblastoma cells. Neurochem Int. PMID 19524112
- BANKER BQ et al. (1964) SPONGY DEGENERATION OF THE CENTRAL NERVOUS SYSTEM IN INFANCY. Neurology. PMID 14239091
- Rzem R et al. (2006) The gene mutated in l-2-hydroxyglutaric aciduria encodes l-2-hydroxyglutarate dehydrogenase. Biochimie. PMID 16005139
- Kvittingen EA et al. (1986) N-acetylaspartic aciduria in a child with a progressive cerebral atrophy. Clin Chim Acta. PMID 3769199
- Blau et al. (2014) Physician's Guide to the Diagnosis, Treatment, and Follow-Up of Inherited Metabolic Diseases ISBN 978-3-642-40337-8. ISBN 9783642403361